Organism: Leptospira interrogans serogroup Icterohaemorrhagiae serovar copenhageni (strain Fiocruz L1-130)

Sub-pathway: S-methyl-5-thio-alpha-D-ribose 1-phosphate from S-methyl-5'-thioadenosine (phosphorylase route)
Step 1 of 1: S-methyl-5'-thioadenosine phosphorylase, gene mtnP (LIC_13399), UniProt Q72LZ4, EC 2.4.2.28
  S-methyl-5'-thioadenosine + phosphate = 5-(methylsulfanyl)-alpha-D-ribose 1-phosphate + adenine [RHEA:11852]
  Function: Catalyzes the reversible phosphorylation of S-methyl-5'-thioadenosine (MTA) to adenine and 5-methylthioribose-1-phosphate. Involved in the breakdown of MTA, a major by-product of polyamine biosynthesis. Responsible for the first step in the methionine salvage pathway after MTA has been generated from S-adenosylmethionine. Has broad substrate specificity with 6-aminopurine nucleosides as preferred substrates.
  Evidence for the pathway: by sequence model

Sub-pathway: L-methionine from S-methyl-5-thio-alpha-D-ribose 1-phosphate
Step 1 of 6: Methylthioribose-1-phosphate isomerase, gene mtnA (LIC_11175), UniProt Q72T46, EC 5.3.1.23
  5-(methylsulfanyl)-alpha-D-ribose 1-phosphate = 5-(methylsulfanyl)-D-ribulose 1-phosphate [RHEA:19989]
  Function: Catalyzes the interconversion of methylthioribose-1-phosphate (MTR-1-P) into methylthioribulose-1-phosphate (MTRu-1-P).
  Evidence for the pathway: by sequence model
Step 2 of 6: Methylthioribulose-1-phosphate dehydratase, gene mtnB (LIC_20226), UniProt Q75FG3, EC 4.2.1.109
  5-(methylsulfanyl)-D-ribulose 1-phosphate = 5-methylsulfanyl-2,3-dioxopentyl phosphate + H2O [RHEA:15549]
  Cofactors: Zn(2+)
  Function: Catalyzes the dehydration of methylthioribulose-1-phosphate (MTRu-1-P) into 2,3-diketo-5-methylthiopentyl-1-phosphate (DK-MTP-1-P).
  Evidence for the pathway: by sequence model
Step 3 of 6: Enolase-phosphatase E1, gene mtnC (LIC_12718), UniProt Q72NW0, EC 3.1.3.77
  5-methylsulfanyl-2,3-dioxopentyl phosphate + H2O = 1,2-dihydroxy-5-(methylsulfanyl)pent-1-en-3-one + phosphate [RHEA:21700]
  Cofactors: Mg(2+)
  Evidence for the pathway: by sequence model
Step 4 of 6: Enolase-phosphatase E1, gene mtnC (LIC_12718), UniProt Q72NW0, EC 3.1.3.77
  5-methylsulfanyl-2,3-dioxopentyl phosphate + H2O = 1,2-dihydroxy-5-(methylsulfanyl)pent-1-en-3-one + phosphate [RHEA:21700]
  Cofactors: Mg(2+)
  Function: Bifunctional enzyme that catalyzes the enolization of 2,3-diketo-5-methylthiopentyl-1-phosphate (DK-MTP-1-P) into the intermediate 2-hydroxy-3-keto-5-methylthiopentenyl-1-phosphate (HK-MTPenyl-1-P), which is then dephosphorylated to form the acireductone 1,2-dihydroxy-3-keto-5-methylthiopentene (DHK-MTPene).
  Evidence for the pathway: by sequence model
Step 5 of 6: Acireductone dioxygenase, gene mtnD (LIC_20227), UniProt Q75FG2, EC 1.13.11.54, 1.13.11.53
  1,2-dihydroxy-5-(methylsulfanyl)pent-1-en-3-one + O2 = 3-(methylsulfanyl)propanoate + CO + formate + 2 H(+) [RHEA:14161]
  1,2-dihydroxy-5-(methylsulfanyl)pent-1-en-3-one + O2 = 4-methylsulfanyl-2-oxobutanoate + formate + 2 H(+) [RHEA:24504]
  Cofactors: Fe(2+), Ni(2+)
  Evidence for the pathway: by sequence model

Pathway: L-methionine biosynthesis via salvage pathway (amino-acid biosynthesis) in Leptospira interrogans serogroup Icterohaemorrhagiae serovar copenhageni (strain Fiocruz L1-130).
